EC 6.3.2.25: tubulin-tyrosine ligase (BRENDA)
Reaction: ATP + detyrosinated alpha-tubulin + L-tyrosine = alpha-tubulin + ADP + phosphate
Class: Ligases > Forming carbon-nitrogen bonds > Acid—amino-acid ligases (peptide synthases)
Synonyms: Synthetase, tubulin-tyrosine, TTL, TTLase, tubulin tyrosine ligase, tubulin-tyrosine ligase, tubulin-tyrosine-ligase, Tubulin:tyrosine ligase, tubuline-tyrosine ligase, Tyrosyltubulin ligase

Wehland, J.; Schröder, H.C.; Weber, K. Isolation and purification of tubulin tyrosine ligase (1986), Methods Enzymol., 134, 170-179.
Organisms: Sus scrofa
Substrates and products: ATP + detyrosinated alpha-tubulin + L-DOPA -> ?; ATP + detyrosinated alpha-tubulin + L-Phe -> ?; ATP + detyrosinated alpha-tubulin + L-Tyr -> alpha-tubulin + ADP + phosphate
KM: 0.0254 mM for L-Tyr; 0.432 mM for L-Phe
Source tissue: brain
Subunits: monomer (1 * 40000, SDS-PAGE)
Molecular weight: 40000 Da (1 * 40000, SDS-PAGE); 43000 Da (glycerol gradient centrifugation)
Storage: -70°C, protein concentration 0.02 mg/ml, 20-40% glycerol, stable for at least 1 year

Rudiger, M.; Wehland, J.; Weber, K. The carboxy-terminal peptide of detyrosinated alpha tubulin provides a minimal system to study the substrate specificity of tubulin-tyrosine ligase (1994), Eur. J. Biochem., 220, 309-320.
Organisms: Sus scrofa
Substrates and products: ATP + detyrosinated alpha-tubulin + L-Tyr -> alpha-tubulin + ADP + phosphate; ATP + peptide of detyrosinated alpha tubulin + Tyr -> peptide of alpha-tubulin + ADP + phosphate (peptides ending like alpha-tubulin with the sequence Gly-Glu-Glu are optimally tyrosinated once a peptide length of 12 residues is reached. The carboxy-terminal tetradecapeptide of detyrosinated alpha-tubulin acts as substrate at 50fold lower efficiency than alphabeta-tubulin)
Source tissue: brain

Joniau, M.; Coudijzer, K.; de Cuyper, M. Reaction of alpha-tubulin with iodotyrosines catalyzed by tubulin:tyrosine ligase: carboxy-terminal labeling of tubulin with [125]monoiodotyrosine (1990), Anal. Biochem., 184, 325-329.
Organisms: Sus scrofa
Substrates and products: ATP + detyrosinated alpha-tubulin + iodotyrosine -> ?; ATP + detyrosinated alpha-tubulin + L-Tyr -> alpha-tubulin + ADP + phosphate
Inhibitors (-): diiodotyrosine; L-Phe; L-Tyr; monoiodotyrosine; no inhibition by thyronine and its iodinated derivatives; p-Iodophenylalanine
Source tissue: brain
Storage: -70°C

Chang, S.; Flavin, M. Tubulin tyrosination in Crithidia: modifying enzymes and modification states of tubulin (1988), Cell Motil. Cytoskeleton, 10, 400-409.
Organisms: Crithidia fasciculata
Natural substrates and products: ATP + detyrosinated alpha-tubulin + L-Tyr -> ? (terminal Tyr is present in about 5% of flagellar alpha-chain from cells in stationary phase and 20% from cells from midlog phase. None is detected in tubulin from cytosol or the subpellicular corset. In contrast to mammalian cells, in which higher state of tyrosinylation characterizes recently assembled or unstable microtubules, terminal Tyr is present only in the most stable polymer, the flagellar double microtubules)
Substrates and products: ATP + detyrosinated alpha-tubulin + L-Tyr -> alpha-tubulin + ADP + phosphate (tyrosinates Crithidia tubulin but not brain tubulin and is specific for the alpha chain)

Flavin, M.; Kobayashi, T.; Martensen, T.M. Tubulin-tyrosine ligase from brain (1982), Methods Cell Biol., 24, 257-263.
Organisms: Bos taurus
Specific activity: 0.011 µmol/min/mg
Source tissue: brain
Stability: stabilized to dilution by addition of 0.1 mg/ml tubulin
Storage: -70°C, stable for at least a year in 400 mM KCl with a protein concentration of about 1 mg/ml
Application: analysis (utilization of ligase to determine the state of tyrosination of tubulin)

Nath, J.; Gallin, J.I. Ionic requirement and subcellular localization of tubulin tyrosinolation in human polymorphonuclear leucocytes (1986), J. Immunol., 136, 628-635.
Organisms: Homo sapiens
Metals and ions: Ca2+ (required for the N-formyl-Met-Leu-Phe-induced and the antibiotic A23187-induced stimulation)
Activators (+): A23187 (Ca2+ is required for the N-formyl-Met-Leu-Phe-induced and the A23187-induced stimulation); N-Formyl-Met-Leu-Phe (Ca2+ is required for the N-formyl-Met-Leu-Phe-induced and the A23187-induced stimulation)
Localisation: azurophil granule; cytoplasm
Source tissue: polymorphonuclear leukocyte

Ersfeld, K.; Wehland, J.; Plessmann, U.; Dodemont, H.; Gerke, V.; Weber, K. Characterization of the tubulin-tyrosine ligase (1993), J. Cell Biol., 120, 725-732.
Organisms: Bos taurus, Sus scrofa
Natural substrates and products: ATP + detyrosinated alpha-tubulin + L-Tyr -> ? (posttranslational addition of Tyr to the carboxyterminal end of detyrosinated alpha-tubulin) [Sus scrofa, Bos taurus]
Source tissue: brain [Sus scrofa, Bos taurus]
Subunits: monomer (x * 43425, calculation from nucleotide sequence) [Sus scrofa]
Molecular weight: 43425 Da (x * 43425, calculation from nucleotide sequence) [Sus scrofa]

Wehland, J.; Weber, K. Tubulin-tyrosine ligase has a binding site on beta-tubulin: a two-domain structure of the enzyme (1987), J. Cell Biol., 104, 1059-1067.
Organisms: Sus scrofa
Source tissue: brain
Molecular weight: two-domain structure: the two domains interact tightly under physiological conditions. The 30000 MW domain carries the binding sites for beta-tubulin and ATP. The 14000 MW domain can possibly form an additional part of the catalytic site

Argarana, C.E.; Barra, H.S.; Caputto, R. Release of [14C]tyrosine from tubulinyl-[14C]tyrosine by brain extract separation of a carboxypeptidase from tubulin-tyrosine ligase (1978), Mol. Cell. Biochem., 19, 17-21.
Organisms: Rattus norvegicus
Substrates and products: ATP + detyrosinated alpha-tubulin + L-Tyr -> alpha-tubulin + ADP + phosphate (r)
Metals and ions: KCl (optimal concentration for the Tyr releasing activity: 10-30 mM); MgCl2 (optimal concentration for the Tyr releasing activity: 3-20 mM)
Source tissue: brain

Raybin, D.; Flavin, M. Enzyme which specifically adds tyrosine to the alpha chain of tubulin (1977), Biochemistry, 16, 2189-2194.
Organisms: Bos taurus
Natural substrates and products: ATP + detyrosinated alpha-tubulin + L-Tyr -> ? (posttranslational modification of tubulin with potential significance for the regulation of microtubule assembly or function)
Substrates and products: alpha-tubulin + ADP + phosphate <=> ATP + detyrosinated alpha-tubulin + L-tyrosine; ATP + detyrosinated alpha-tubulin + L-hydroxyphenylalanine -> ?; ATP + detyrosinated alpha-tubulin + L-Phe -> ?; ATP + detyrosinated alpha-tubulin + tyramine -> ?
Inhibitors (-): alpha-L-Glu-L-Tyr; L-Ala-L-Tyr; L-hydroxyphenylalanine; L-Phe; L-Tyr-Gly; L-Tyr-L-Ala; L-Tyr-L-Glu; L-Tyr-L-Tyr; tyramine
KM: 0.002 mM for alpha-tubulin (below 0.002 mM); 0.045 mM for L-Tyr; 0.16 mM for L-hydroxyphenylalanine; 2.9 mM for L-Phe; 8 mM for tyramine
Specific activity: 0.039 µmol/min/mg
Source tissue: brain
Molecular weight: 35000 Da (gel filtration, MW of enzyme in crude extract, the MW of the purified enzyme is 150000. Addition of pure dimeric tubulin to the 35000 MW enzyme converts it back to the larger form which is apparently a stoichiometric 1:1 complex of tubulin and the 35000 MW enzyme)

Gabius, H.J.; Graupner, G.; Cramer, F. Activity patterns of aminoacyl-tRNA synthetases, tRNA methylases, arginyltransferase and tubulin:tyrosine ligase during development and ageing of Caenorhabditis elegans (1983), Eur. J. Biochem., 131, 231-234.
Organisms: Caenorhabditis elegans
Natural substrates and products: ATP + detyrosinated alpha-tubulin + L-Tyr -> ? (activity increases from the embryonic stage to the fourth larval stage L4, decreases from L4 to adult and to aged nematodes with only qualitative alterations in substrate specificity)
Source tissue: embryo; larva (juvenile larval stages L1-L4)

Rudiger, M.; Weber, K. Characterization of the post-translational modifications in tubulin from the marginal band of avian erythrocytes (1993), Eur. J. Biochem., 218, 107-116.
Organisms: Sus scrofa
Substrates and products: ATP + detyrosinated alpha-tubulin + L-Tyr -> alpha-tubulin + ADP + phosphate (turkey erythrocyte tubulin)
Source tissue: brain

Deans, N.L.; Allison, R.D.; Purich, D.L. Steady-state kinetic mechanism of bovine brain tubulin:tyrosine ligase (1992), Biochem. J., 286, 243-251.
Organisms: Bos taurus
Reaction and mechanism: ATP + detyrosinated alpha-tubulin + L-tyrosine = alpha-tubulin + ADP + phosphate (random sequential mechanism)
Substrates and products: ATP + detyrosinated alpha-tubulin + L-tyrosine <=> alpha-tubulin + ADP + phosphate
Inhibitors (-): ADP (competitive with respect to ATP, non-competitive with respect to tubulin and L-Tyr); AMP; L-hydroxyphenylalanine; NEM (substrate protects); phosphate (very weak); tyrosinated tubulin (very weak)
KM: 0.0019 mM for untyrosinated tubulin; 0.014 mM for ATP; 0.017 mM for L-Tyr
Source tissue: brain

Monasterio, O.; Nova, E.; Lopez-Brauet, A.; Lagos, R. Tubulin-tyrosine catalyzes covalent binding of 3-fluoro-tyrosine to tubulin: kinetic and [19F]NMR studies (1995), FEBS Lett., 374, 165-168.
Organisms: Gallus gallus
Substrates and products: ATP + detyrosinated alpha-tubulin + 3-fluoro-Tyr -> ? (tubulin covalently labeled with 3-fluoro-Tyr is competient to polimerize into microtubules)
Source tissue: brain

Coudijzer, K.; Joniau, M. 3 Azido-L-tyrosine as a photoinhibitor of tubulin:tyrosine ligase. Role of thiol groups (1990), FEBS Lett., 268, 95-98.
Organisms: Sus scrofa
Source tissue: brain
Stability: photoinactivation in presence of 3-azido-L-Tyr and p-azido-L-Phe. PCMB protects by reversibly blocking essential thiol groups during illumination

Matsumoto, G.; Kobayashi, T.; Sakai, H. Restoration of the excitability of squid giant axon by tubulin-tyrosine ligase and microtubule protein (1979), J. Biochem., 86, 1155-1158.
Organisms: Bos taurus
Source tissue: brain
Application: synthesis (restoration of the excitability of the giant axon of Doryteuthis bleekeri by tubulin-tyrosine ligase and microtubule proteins)

Murofushi, H. Purification and characterization of tubulin-tyrosine ligase from porcine brain (1980), J. Biochem., 87, 979-984.
Organisms: Sus scrofa
Metals and ions: KCl (optimal concentration: 0.15-0.3 mM); MgCl2 (optimal concentration: 5-30 mM)
Inhibitors (-): NEM; p-chloromercuriphenyl sulfonic acid
Specific activity: 0.737 µmol/min/mg
Source tissue: brain
Subunits: monomer (1 * 46000, SDS-PAGE)
Molecular weight: 37000 Da (gel filtration); 46000 Da (1 * 46000, SDS-PAGE)
pH optimum: 8

Schröder, H.C.; Wehland, J.; Weber, K. Purification of brain tubulin-tyrosine ligase by biochemical and immunological methods (1985), J. Cell Biol., 100, 276-281.
Organisms: Sus scrofa
Substrates and products: ATP + detyrosinated alpha-tubulin + L-DOPA -> ?; ATP + detyrosinated alpha-tubulin + L-Phe -> ?; ATP + detyrosinated alpha-tubulin + tyramine -> ? (very low activity)
KM: 0.0254 mM for L-Tyr; 0.186 mM for L-Dopa; 0.432 mM for L-Phe
Specific activity: 0.324 µmol/min/mg
Source tissue: brain
Subunits: monomer (1 * 40000, SDS-PAGE)
Molecular weight: 40000 Da (glycerol density gradient centrifugation. The MW of the ligase preincubated with excess phosphocellulose-tubulin is 150000)
Storage: -70°C, in presence of 40% or 20% glycerol the enzyme can be stored for at least 6 months at a protein concentration of 0.02 mg/ml

MacRae, T.H. Tubulin post-translational modifications (1997), Eur. J. Biochem., 244, 265-278.
Organisms: Rattus norvegicus, Sus scrofa
Metals and ions: KCl [Sus scrofa]; KCl (required) [Rattus norvegicus]; MgCl2 [Sus scrofa]; MgCl2 (required) [Rattus norvegicus]
Inhibitors (-): L-Dopa [Rattus norvegicus]; L-Phe [Rattus norvegicus, Sus scrofa]
Subunits: monomer (x * 43425, calculation from nucleotide sequence) [Sus scrofa]
Molecular weight: 43425 Da (x * 43425, calculation from nucleotide sequence) [Sus scrofa]

Kalisz, H.M.; Erck, C.; Plessmann, U.; Wehland, J. Incorporation of nitrotyrosine into alpha-tubulin by recombinant mammalian tubulin-tyrosine ligase (2000), Biochim. Biophys. Acta, 1481, 131-138.
Organisms: Sus scrofa
Natural substrates and products: ATP + detyrosinated alpha-tubulin + L-tyrosine -> alpha-tubulin + ADP + phosphate
Substrates and products: ATP + detyrosinated alpha-tubulin + 3-nitro-L-tyrosine -> nitrotyrosinated alpha-tubulin + ADP + phosphate (35fold lower affinity for nitrotyrosine than for L-tyrosine, nitrotyrosine is incoorporated into the C-terminus)
Inhibitors (-): 3-nitro-L-tyrosine (50% inhibition of tyrosine incorporation at 50fold higher concentrations of nitrotyrosine)
Ki: 0.24 mM for 3-nitro-L-tyrosine (37°C)
KM: 0.0068 mM for L-tyrosine (37°C)
Subunits: x * 43000, SDS-PAGE, immunoblot
Molecular weight: 43000 Da (x * 43000, SDS-PAGE, immunoblot)
Storage: -70°C, 25 mM K+-morpholinoethanesulfonic acid, pH 6.8, 150 mM KCl, 12.5 MgCl2, 2.5 mM ATP, 1 mM dithiothreitol, 15% glycerol, at least 4 months, no loss of activity
Cloning: expression in Escherichia coli
Purification: GST-TTL fusion protein, glutathione-sepharose affinity chromatography
Names used: TTL; tubuline-tyrosine ligase

Idriss, H.T. Phosphorylation of tubulin tyrosine ligase: a potential mechanism for regulation of alpha-tubulin tyrosination (2000), Cell Motil. Cytoskeleton, 46, 1-5.
Organisms: Sus scrofa
Natural substrates and products: ATP + detyrosinated alpha-tubulin + L-tyrosine -> alpha-tubulin + ADP + phosphate
Metals and ions: Mg2+ (required for activity)
Post-translational modification: phosphoprotein (TTL sequence has at least 8 consensus phosphorylation sites to PKA, PKC, CKII, or tyrosine kinase, phosphorylation may be a potential mechanism for regulation of alpha-tubulin tyronisation)
Names used: TTL; tubulin tyrosine ligase

Lafanechere, L.; Courtay-Cahen, C.; Kawakami, T.; Jacrot, M.; Rudiger, M.; Wehland, J.; Job, D.; Margolis, R.L. Suppression of tubulin tyrosine ligase during tumor growth (1998), J. Cell Sci., 111, 171-181.
Organisms: Homo sapiens, Sus scrofa
Natural substrates and products: ATP + detyrosinated alpha-tubulin + L-tyrosine -> alpha-tubulin + ADP + phosphate [Homo sapiens, Sus scrofa]
Cloning: cloning of cDNA [Sus scrofa]
Names used: TTL [Homo sapiens, Sus scrofa]; tubulin tyrosine ligase [Homo sapiens, Sus scrofa]

Erck, C.; Frank, R.; Wehland, J. Tubulin-tyrosine ligase, a long-lasting enigma (2000), Neurochem. Res., 25, 5-10.
Organisms: Sus scrofa
Natural substrates and products: ATP + detyrosinated alpha-tubulin + L-tyrosine -> alpha-tubulin + ADP + phosphate
Metals and ions: Mg2+ (required for activity)
Post-translational modification: phosphoprotein (TTL contains a potential serine phosphorylation site for cAMP-dependent protein kinase)
Subunits: monomer (1 * 43425, deduced from nucleotide sequence)
Molecular weight: 43425 Da (1 * 43425, deduced from nucleotide sequence)
pI: 6.51 (predicted from nucleotide sequence)
Cloning: expression of TTL in Escherichia coli and Sf9 insect cells
Names used: TTL; tubulin tyrosine ligase

Mas, C.R.; Arregui, C.O.; Filiberti, A.; Argarana, C.E.; Barra, H.S. Cloning of rat olfactory bulb tubulin tyrosine ligase cDNA: a dominant negative mutant and an antisense cDNA increase the proliferation rate of cells in culture (2002), Neurochem. Res., 27, 1453-1458.
Organisms: Rattus norvegicus
Protein: Ttl (Q9QXJ0)
Natural substrates and products: ATP + detyrosinated alpha-tubulin + L-tyrosine -> alpha-tubulin + ADP + phosphate
Cloning: transient transfection of a TTL cDNA portion that encodes the beta-tubulin binding domain but lacks the catalytic domain into CHO-K1 cells
Names used: TTL; tubulin tyrosine ligase

Erck, C.; Peris, L.; Andrieux, A.; Meissirel, C.; Gruber, A.D.; Vernet, M.; Schweitzer, A.; Saoudi, Y.; Pointu, H.; Bosc, C.; Salin, P.A.; Job, D.; Wehland, J. A vital role of tubulin-tyrosine-ligase for neuronal organization (2005), Proc. Natl. Acad. Sci. USA, 102, 7853-7858.
Organisms: Homo sapiens, Mus musculus
Protein: TTL (Q8NG68) [Homo sapiens]
Natural substrates and products: ATP + detyrosinated alpha-tubulin + L-Tyr -> alpha-tubulin + ADP + phosphate (the enzyme plays a vital role in neuronal organization) [Mus musculus, Homo sapiens]
Source tissue: adrenal gland [Homo sapiens]; brain (embryo) [Mus musculus]; brain (preferentially expressed in adult and fetal brain) [Homo sapiens]; cerebellum [Homo sapiens]; colon [Homo sapiens]; embryo (brain) [Mus musculus]; heart [Homo sapiens]; kidney [Homo sapiens]; liver [Homo sapiens]; lung (preferentially expressed in adult and fetal lung) [Homo sapiens]; mammary gland [Homo sapiens]; neuroblastoma cell (RTBM1) [Homo sapiens]; prostate [Homo sapiens]; skeletal muscle [Homo sapiens]; spleen [Homo sapiens]; testis [Homo sapiens]; thymus [Homo sapiens]
Cloning: expression in HEK293T cells [Homo sapiens]
Names used: TTL [Mus musculus]; tubulin-tyrosine-ligase [Mus musculus]

Chen, X.H.; Shi, H.; Liu, X.L.; Su, B. The testis-specific apoptosis related gene TTL.6 underwent adaptive evolution in the lineage leading to humans (2006), Gene, 370, 58-63.
Organisms: Homo sapiens
Natural substrates and products: the testis-specific apoptosis related gene TTL.6 (member of the tubulin-tyrosine ligase family) undergoes adaptive evolution in the lineage leading to humans
Source tissue: testis

Gordon-Weeks, P.; Galjart, N.; Bornens, M.; Wordeman, L.; Wehland, J.; Andrieux, A.; Job, D. Tubulin tyrosination is a major factor affecting the recruitment of CAP-Gly proteins at microtubule plus ends (2006), J. Cell Biol., 174, 839-849.
Organisms: Mus musculus
Natural substrates and products: ATP + detyrosinated alpha-tubulin + L-tyrosine -> alpha-tubulin + ADP + phosphate (tubulin tyrosination is a major factor affecting the recruitment of cytoskeleton-associated protein glycine-rich proteins at microtubule plus ends)
Source tissue: fibroblast

Utreras, E.; Jimenez-Mateos, E.M.; Contreras-Vallejos, E.; Tortosa, E.; Perez, M.; Rojas, S.; Saragoni, L.; Maccioni, R.B.; Avila, J.; Gonzalez-Billault, C. Microtubule-associated protein 1B interaction with tubulin tyrosine ligase contributes to the control of microtubule tyrosination (2008), Dev. Neurosci., 30, 200-210.
Organisms: Mus musculus
Natural substrates and products: ATP + detyrosinated alpha-tubulin + L-tyrosine -> alpha-tubulin + ADP + phosphate; microtubule-associated protein 1B interaction with tubulin tyrosine ligase contributes to the control of microtubule tyrosination, interaction between MAP1B and TTL is not regulated by MAP1B phosphorylation, overview
Cofactors: ATP
Metals and ions: Mg2+
Localisation: microtubule
Source tissue: brain; Neuro-2a cell; neuroblastoma cell; neuron
Variants: neurons lacking MAP1B, when exposed to drugs that reversibly depolymerize microtubules, do not fully recover tyrosinated microtubules upon drug removal
Cloning: expression of GST-tagged TTL in Escherichia coli strain BL21, co-expression of TTL with MAP1B in COS-7 cells inducing an increase in tyrosinated microtubules
Purification: recombinant GST-tagged enzyme from Escherichia coli strain BL21 by glutathione affinity chromatography
Names used: TTL; tubulin tyrosine ligase

Jovanovic, A.M.; Durst, S.; Nick, P. Plant cell division is specifically affected by nitrotyrosine (2010), J. Exp. Bot., 61, 901-909.
Organisms: Nicotiana tabacum, Oryza sativa Japonica Group
Protein: cv. Bright Yellow 2, cell culture BY-2 [Nicotiana tabacum]; cv. Nihonmasari [Oryza sativa Japonica Group]
Substrates and products: ATP + detyrosinated alpha-tubulin + 3-nitro-L-tyrosine => nitrotyrosinated alpha-tubulin + ADP + phosphate [Nicotiana tabacum, Oryza sativa Japonica Group]
Function: physiological function (plays a role in cell division, in particular in cell wall deposition) [Nicotiana tabacum, Oryza sativa Japonica Group]
Source tissue: seedling [Oryza sativa Japonica Group]
Names used: TTL [Nicotiana tabacum, Oryza sativa Japonica Group]; tubulin-tyrosine ligase [Nicotiana tabacum, Oryza sativa Japonica Group]

Dal Piaz, F.; Vassallo, A.; Lepore, L.; Tosco, A.; Bader, A.; De Tommasi, N. Sesterterpenes as tubulin tyrosine ligase inhibitors. First insight of structure-activity relationships and discovery of new lead (2009), J. Med. Chem., 52, 3814-3828.
Organisms: Homo sapiens
Inhibitors (-): (1R,4aS,6R,8S)-6,8-dihydroxy-5-[(3E)-5-hydroxy-5-(3-hydroxy-5-oxo-2,5-dihydrofuran-2-yl)-3-methylpent-3-en-1-yl]-4a,6-dimethyldecahydronaphthalene-1-carboxylic acid (increases the non-tyrosinatable form of alpha-tubulin in human cancer cell cultures indicating to act as an inhibitor of TTL)
Molecular weight: 45000 Da (loaded with binding partners, mass spectrometry)
Names used: TTL; tubulin tyrosine ligase

Prota, A.E.; Magiera, M.M.; Kuijpers, M.; Bargsten, K.; Frey, D.; Wieser, M.; Jaussi, R.; Hoogenraad, C.C.; Kammerer, R.A.; Janke, C.; Steinmetz, M.O. Structural basis of tubulin tyrosination by tubulin tyrosine ligase (2013), J. Cell Biol., 200, 259-270.
Organisms: Gallus gallus, Mus musculus
Protein: E1BQ43 [Gallus gallus]
Reaction and mechanism: ATP + detyrosinated alpha-tubulin + L-tyrosine = alpha-tubulin + ADP + phosphate (reaction mechanism, structure-function analysis, overview) [Gallus gallus]
Natural substrates and products: ATP + detyrosinated alpha-tubulin + L-tyrosine -> alpha-tubulin + ADP + phosphate [Mus musculus]; ATP + detyrosinated alpha-tubulin + L-tyrosine -> alpha-tubulin + ADP + phosphate (tubuline alpha/beta-dimers, no activity with tyrosinate polymerized microtubules in which the tubulin subunits adopt a straighter configuration) [Gallus gallus]
Substrates and products: ATP + detyrosinated alpha-tubulin + L-tyrosine -> alpha-tubulin + ADP + phosphate [Gallus gallus]
Cofactors: ATP [Mus musculus, Gallus gallus]
Metals and ions: Mg2+ (required) [Mus musculus, Gallus gallus]
Function: malfunction (mutation of tubulin binding residues largely abolishes the enzyme ability to tyrosinate alpha-tubulin and restrict neurite outgrowth in cultured neurons. The neuronal defects of tubulin tyrosine ligase knockout mice are due to the loss of tubulin tyrosination and not because the enzyme is required to tyrosinate any other substrates. Neurons from TTL-null mice show strong developmental defects, including increased neurite extensions and premature differentiation) [Mus musculus]; the enzyme's tubulin-contacting residues are well conserved. The alpha-tubulin residues alphaGlu441 and alphaGlu449 anchor the tail by forming hydrogen bonds with residues Arg73, Ala75, Ser76, Ser152, and Val179, and Asn10, Ser12, Arg44, and Pro336 of TTL, respectively. When bound to the enzyme, the polypeptide chain of the alpha-tubulin tail adopts a loop-like conformation between the tail-anchoring residues alphaGlu441 and alphaGlu449. The enzyme's orientation on tubulin heterodimers places its catalytic domain near to alpha-tubulin's C-terminal tail, which binds to the enzyme's active site through two glutamate residues missing from beta-tubulin's C-terminus [Gallus gallus]; physiological function (the enzyme specifically recognizes the C-terminus of alpha-tubulin adding L-tyrosine to modulate the behavior of microtubules, tyrosinated microtubules are more dynamic than detyrosinated filaments in cells. The enzyme is bound at the interface of tubulin alpha- and beta-subunits and specifically recognizes the tubulin dimer's curved conformation) [Mus musculus, Gallus gallus]
Post-translational modification: phosphoprotein (phosphorylation of Ser152 might play an important role in the regulation of tubulin tyrosine ligase activity) [Gallus gallus]
Variants: E331Q (site-directed mutagenesis, catalytically inactive mutant) [Gallus gallus]; H54A (site-directed mutagenesis, the mutant enzyme shows moderately reduced binding to tubulin dimers) [Gallus gallus]; R36E (site-directed mutagenesis, the mutant enzyme shows strongly reduced binding to tubulin dimers) [Gallus gallus]; R51A (site-directed mutagenesis, the mutant enzyme shows moderately reduced binding to tubulin dimers) [Gallus gallus]; R51A/H54A (site-directed mutagenesis, the mutant enzyme shows strongly reduced binding to tubulin dimers) [Gallus gallus]; R66E (site-directed mutagenesis, the mutant enzyme shows strongly reduced binding to tubulin dimers) [Gallus gallus]; S152E (site-directed mutagenesis, the mutant shows over 90% reduced activity compared to the wild-type enzyme) [Gallus gallus]; S76E (site-directed mutagenesis, the mutant is comparable to the wild-type enzyme) [Gallus gallus]
Crystal structure: purified enzyme in complex with alpha- and beta-tubulin heterodimers, X-ray diffraction structure determination and analysis [Gallus gallus]
Names used: TTL [Mus musculus, Gallus gallus]; tubulin tyrosine ligase [Mus musculus, Gallus gallus]

Szyk, A.; Piszczek, G.; Roll-Mecak, A. Tubulin tyrosine ligase and stathmin compete for tubulin binding in vitro (2013), J. Mol. Biol., 425, 2412-2414.
Organisms: Bos taurus, Sus scrofa
Natural substrates and products: ATP + detyrosinated alpha-tubulin + L-tyrosine -> alpha-tubulin + ADP + phosphate [Sus scrofa, Bos taurus]
Substrates and products: full-length stathmin and tubulin tyrosine ligase compete for binding to tubulin and fail to make a stable tubulin:stathmin:tubulin tyrosine ligase triple complex in solution [Sus scrofa, Bos taurus]
Cofactors: ATP [Sus scrofa, Bos taurus]
Metals and ions: Mg2+ (required) [Sus scrofa, Bos taurus]
Inhibitors (-): stathmin (inhibits the enzyme's tubulin tyrosination activity in vitro suggesting either that tubulin tyrosine ligase and stathmin have a partially overlapping footprint on the tubulin dimer or that stathmin induces a tubulin conformation incompatible with stable tubulin tyrosine ligase binding) [Bos taurus, Sus scrofa]
Function: physiological function (tubulin tyrosine ligase forms a stable complex with tubulin and inhibits tubulin polymerization, it competes in this function with stathmin) [Sus scrofa, Bos taurus]
Names used: TTL [Sus scrofa, Bos taurus]; tubulin tyrosine ligase [Sus scrofa, Bos taurus]

Song, W.; Cho, Y.; Watt, D.; Cavalli, V. Tubulin-tyrosine ligase (TTL)-mediated increase in tyrosinated alpha-tubulin in injured axons is required for retrograde injury signaling and axon regeneration (2015), J. Biol. Chem., 290, 14765-14775 .
Organisms: Mus musculus
Function: physiological function (tubulin-tyrosine ligase TTL is required to increase the levels of tyrosinated alpha-tubulin at an axon injury site and plays an important role in injury signaling. Preventing the injury-induced increase in tyrosinated alpha-tubulin by knocking down TTL impairs retrograde organelle transport and delays activation of the pro-regenerative transcription factor c-Jun. In the absence of TTL, axon regeneration is reduced severely)
Localisation: axon (peripheral axon)
Names used: TTL

Zhang, K.; Zhu, X.; Durst, S.; Hohenberger, P.; Han, M.J.; An, G.; Sahi, V.P.; Riemann, M.; Nick, P. A rice tubulin tyrosine ligase-like 12 protein affects the dynamic and orientation of microtubules (2021), J. Integr. Plant Biol., 63, 848-864.
Organisms: Oryza sativa Japonica Group
Protein: Q8H022 (cultivar Dongjin)
Natural substrates and products: alpha-tubulin + ADP + phosphate -> ATP + detyrosinated alpha-tubulin + L-tyrosine
Function: physiological function (elevated tubulin detyrosination in consequence of enzyme TTLL12 overexpression affects structural and dynamic features of microtubules, followed by changes in the axiality of cell plate deposition and, consequently, plant growth. Enzyme overexpression confers a reduced sensitivity to oryzalin, leads to disoriented cross walls and affects phragmoplast organization)
Localisation: cytoplasm
Source tissue: coleoptile; root
Cloning: expressed in both rice and tobacco BY-2 cells
Purification: ethyl-N-phenylcarbamate Sepharose column chromatography
Names used: TTLL12; tubulin tyrosine ligase-like 12